Gluconeogenesis in Sulfurimonas denitrificans (strain ATCC 33889 / DSM 1251) (Thiomicrospira denitrificans (strain ATCC 33889 / DSM 1251))

Class: Carbohydrate biosynthesis

Member: Fructose-1,6-bisphosphatase class 1, gene fbp (Suden_1063), UniProt Q30RP0, EC 3.1.3.11
  beta-D-fructose 1,6-bisphosphate + H2O = beta-D-fructose 6-phosphate + phosphate [RHEA:11064]
  Cofactors: Mg(2+)
  Location: Cytoplasm
  Evidence for the pathway: by sequence model
Member: Phosphoenolpyruvate carboxykinase (ATP), gene pckA (Suden_1696), UniProt Q30PV8, EC 4.1.1.49
  oxaloacetate + ATP = phosphoenolpyruvate + ADP + CO2 [RHEA:18617]
  Cofactors: Mn(2+)
  Location: Cytoplasm
  Evidence for the pathway: by sequence model
Member: Triosephosphate isomerase, gene tpiA (Suden_1752), UniProt Q30PQ5, EC 5.3.1.1
  D-glyceraldehyde 3-phosphate = dihydroxyacetone phosphate [RHEA:18585]
  Location: Cytoplasm
  Evidence for the pathway: by similarity
